Pathway figure: Biochemical pathways
Paper: Clinical and biochemical characterization of four patients with mutations in ECHS1. Sacha Ferdinandusse, et al. Orphanet J Rare Dis. 2015;10:79. PMC4474341, F1
Text mining of the figure suggests these Homo sapiens genes: IVD, MCC, HIBCH

Caption: Biochemical pathways. The SCEH enzyme encoded by the ECHS1 gene is involved in different metabolic pathways. On the left side the pathways of valine, isoleucine and leucine are depicted. On the right side the pathway of medium/short-chain fatty acid oxidation is depicted. BCAT, branched-chain aminotransferase; BCKD complex, branched-chain alpha-keto acid dehydrogenase complex; HIBCH, 3-hydroxyisobutyryl-CoA hydrolase; HIBADH, 3-hydroxyisobutyrate dehydrogenase; HMG-CoA lyase, 3-hydroxy-3-methylglutaryl-CoA lyase; MHBD, 2-methyl-3-hydroxybutyryl-CoA dehydrogenase; MGH, 3-methylglutaconyl-CoA hydratase; IBD, isobutyryl-CoA dehydrogenase; IVD, isovaleryl-CoA dehydrogenase; MCAD, medium-chain acyl-CoA dehydrogenase; MCC, 3-methylcrotonyl-CoA carboxylase; MMSDH, methylmalonate semialdehyde dehydrogenase; SBCAD, short branched-chain acyl-CoA dehydrogenase; SCAD, short-chain acyl-CoA dehydrogenase; SCEH, short-chain enoyl-CoA hydratase; SCHAD, short-chain 3-hydroxyacyl-CoA dehydrogenase
